An enzyme

## Reaction
CDP-ribitol + 4-O-[(2R)-1-glycerophospho]-N-acetyl-beta-D-mannosaminyl-(1->4)-N-acetyl-alpha-D-glucosaminyl-diphospho-ditrans,octacis-undecaprenol = CMP + 4-O-[1-D-ribitylphospho-(2R)-1-glycerophospho]-N-acetyl-beta-D-mannosaminyl-(1->4)-N-acetyl-alpha-D-glucosaminyl-diphospho-ditrans,octacis-undecaprenol

## Reactions in KEGG
CDP-ribitol + 4-O-[(2R)-1-Glycerophospho]-N-acetyl-beta-D-mannosaminyl-(1->4)-N-acetyl-alpha-D-glucosaminyl-diphospho-ditrans,octacis-undecaprenol <=> CMP + 4-O-[1-D-Ribitylphospho-(2R)-1-glycerophospho]-N-acetyl-beta-D-mannosaminyl-(1->4)-N-acetyl-alpha-D-glucosaminyl-diphospho-ditrans,octacis-undecaprenol (R11613)
CDP-ribitol + 4-O-[(2R)-1-Glycerophospho]-N-acetyl-beta-D-mannosaminyl-(1->4)-N-acetyl-alpha-D-glucosaminyl-diphospho-ditrans,octacis-undecaprenol <=> CMP + Und-PP-GlcNAc-ManNAc-GroP-RboP (R12864)

## Substrates
CDP-ribitol; 4-O-[(2R)-1-glycerophospho]-N-acetyl-beta-D-mannosaminyl-(1->4)-N-acetyl-alpha-D-glucosaminyl-diphospho-ditrans,octacis-undecaprenol

## Products
CMP; 4-O-[1-D-ribitylphospho-(2R)-1-glycerophospho]-N-acetyl-beta-D-mannosaminyl-(1->4)-N-acetyl-alpha-D-glucosaminyl-diphospho-ditrans,octacis-undecaprenol

## Pathways
Teichoic acid biosynthesis (map00552)

The enzyme described above: teichoic acid ribitol-phosphate primase
EC 2.7.8.46
Class: Transferases > Transferring phosphorus-containing groups > Transferases for other substituted phosphate groups
Systematic name: CDP-ribitol:4-O-[(2R)-1-glycerophospho]-N-acetyl-beta-D-mannosaminyl-(1->4)-N-acetyl-alpha-D-glucosaminyl-diphospho-ditrans,octacis-undecaprenol ribitylphosphotransferase
Also called: Tar primase; tarK (gene name)

## Comment
Involved in the biosynthesis of teichoic acid linkage units in the cell wall of Bacillus subtilis W23. This enzyme adds the first ribitol unit to the disaccharide linker of the teichoic acid.

## Orthologs
teichoic acid ribitol-phosphate primase (tarK, K21592)

## History
EC 2.7.8.46 created 2017

## References
Brown S et al. Staphylococcus aureus and Bacillus subtilis W23 make polyribitol wall teichoic acids using different enzymatic pathways. Chem Biol 17:1101-10 (2010) PMID:21035733
